Gene cluster studied by experiment.
Organism: Geobacillus stearothermophilus
Genome: DQ868502.2, 38552-76554
Loci: xynDCEFG-xylM-axe1-xynB2A2-aguEFGA-xynB1-kdgKA-uxuR-uxaC-uxuAB-orfABC-xynAX-aze2-xynB3-xylAB
Evidence: binding assay
PMID: 10368143

Genes in order:

xynD, 238-1965 (+): transporter, TC 8.A.59.2.1
xynC, 1958-2737 (+): transcription factor, HTH_AraC,HTH_AraC,DBD-SUPERFAMILY + 0036286,DBD-SUPERFAMILY + 0035607
xynE, 2842-4167 (+): signal transduction protein, SBP_bac_1
xynF, 4230-5099 (+): transporter, TC 3.A.1.1.18
xynG, 5114-5980 (+): transporter, TC 3.A.1.1.41
xylM, 6173-7141 (+)
axe1, 7165-7779 (+): CAZyme, CE4
xynB2, 7859-9976 (+): CAZyme, GH52
xynA2, 9979-10974 (+): CAZyme, GH10
transposase, 11739-13196 (+)
aguF, 14709-15791 (+): transporter, TC 3.A.1.1.9
aguG, 15807-16697 (+): transporter, TC 3.A.1.1.9
aguA, 16715-18754 (+): CAZyme, GH67
xynB1, 18770-20284 (+): CAZyme, GH39
kdgK, 20316-21260 (+): signal transduction protein, PfkB
kdgA, 21276-21926 (+)
uxuR, 21991-22740 (+): transcription factor, GntR,DBD-SUPERFAMILY + 0039384
uxaC, 22777-24198 (+)
uxuA, 24206-25321 (+)
uxuB, 25297-26142 (+)
orfA, 26219-26863 (+): transporter, TC 9.B.28.1.5
transposase.CDS, 27832-29085 (+)
orfB, 27135-27650 (+)
orfC, 29078-29878 (+): signal transduction protein, AAA
xynA, 30216-31454 (-)
xynX, 32071-32742 (+)
axe2, 32916-33575 (+)
xynB3, 33620-35227 (+): CAZyme, GH43_11
xylA, 35336-36673 (+)
xylB, 36681-38189 (+)

This is xylan degradation locus of Geobacillus stearothermophilus (PUL0542).